Isopentenyl diphosphate biosynthesis via DXP pathway in Buchnera aphidicola subsp. Acyrthosiphon pisum (strain APS) (Acyrthosiphon pisum symbiotic bacterium)

Class: Isoprenoid biosynthesis

Sub-pathway: isopentenyl diphosphate from 1-deoxy-D-xylulose 5-phosphate
Step 1 of 6: 1-deoxy-D-xylulose 5-phosphate reductoisomerase, gene dxr (BU235), UniProt P57329, EC 1.1.1.267
  1-deoxy-D-xylulose 5-phosphate + NADPH + H(+) => 2-C-methyl-D-erythritol 4-phosphate + NADP(+) [RHEA:13717]
  Cofactors: Mg(2+), Mn(2+)
  Function: Catalyzes the NADPH-dependent rearrangement and reduction of 1-deoxy-D-xylulose-5-phosphate (DXP) to 2-C-methyl-D-erythritol 4-phosphate (MEP).
  Evidence for the pathway: by sequence model
Step 2 of 6: 2-C-methyl-D-erythritol 4-phosphate cytidylyltransferase, gene ispD (BU420), UniProt P57495, EC 2.7.7.60
  2-C-methyl-D-erythritol 4-phosphate + CTP + H(+) = 4-CDP-2-C-methyl-D-erythritol + diphosphate [RHEA:13429]
Step 3 of 6: 4-diphosphocytidyl-2-C-methyl-D-erythritol kinase, gene ispE (BU170), UniProt P57267, EC 2.7.1.148
  4-CDP-2-C-methyl-D-erythritol + ATP = 4-CDP-2-C-methyl-D-erythritol 2-phosphate + ADP + H(+) [RHEA:18437]
  Evidence for the pathway: by sequence model
Step 4 of 6: 2-C-methyl-D-erythritol 2,4-cyclodiphosphate synthase, gene ispF (BU419), UniProt P57494, EC 4.6.1.12
  4-CDP-2-C-methyl-D-erythritol 2-phosphate = 2-C-methyl-D-erythritol 2,4-cyclic diphosphate + CMP [RHEA:23864]
  Cofactors: a divalent metal cation
  Function: Involved in the biosynthesis of isopentenyl diphosphate (IPP) and dimethylallyl diphosphate (DMAPP), two major building blocks of isoprenoid compounds. Catalyzes the conversion of 4-diphosphocytidyl-2-C-methyl-D-erythritol 2-phosphate (CDP-ME2P) to 2-C-methyl-D-erythritol 2,4-cyclodiphosphate (ME-CPP) with a corresponding release of cytidine 5-monophosphate (CMP).
  Evidence for the pathway: by sequence model
Step 5 of 6: 4-hydroxy-3-methylbut-2-en-1-yl diphosphate synthase (flavodoxin), gene ispG (BU287), UniProt P57374, EC 1.17.7.3
  (2E)-4-hydroxy-3-methylbut-2-enyl diphosphate + oxidized [flavodoxin] + H2O + 2 H(+) = 2-C-methyl-D-erythritol 2,4-cyclic diphosphate + reduced [flavodoxin] [RHEA:43604]
  Cofactors: [4Fe-4S] cluster
  Evidence for the pathway: by sequence model
Step 6 of 6: 4-hydroxy-3-methylbut-2-enyl diphosphate reductase, gene ispH (BU147), UniProt P57247, EC 1.17.7.4
  isopentenyl diphosphate + 2 oxidized [2Fe-2S]-[ferredoxin] + H2O = (2E)-4-hydroxy-3-methylbut-2-enyl diphosphate + 2 reduced [2Fe-2S]-[ferredoxin] + 2 H(+) [RHEA:24488]
  dimethylallyl diphosphate + 2 oxidized [2Fe-2S]-[ferredoxin] + H2O = (2E)-4-hydroxy-3-methylbut-2-enyl diphosphate + 2 reduced [2Fe-2S]-[ferredoxin] + 2 H(+) [RHEA:24825]
  Cofactors: [4Fe-4S] cluster
  Evidence for the pathway: by sequence model
